A KEGG ortholog group

Reactions catalysed
- 2-Aminoethylphosphonate + 2-Oxoglutarate + Oxygen <=> (2-Amino-1-hydroxyethyl)phosphonate + Succinate + CO2 (R10724)

Pathways
- Phosphonate and phosphinate metabolism (map00440)
- Metabolic pathways (map01100)

Functional classification
- Enzymes > 1. Oxidoreductases > 1.14  Acting on paired donors, with incorporation or reduction of molecular oxygen > 1.14.11  With 2-oxoglutarate as one donor, and incorporation of one atom of oxygen into each donor > 1.14.11.46  this ortholog

The ortholog described above: 2-aminoethylphosphonate dioxygenase
KEGG ortholog K21195
Symbol: phnY
EC: 1.14.11.46

References
- Martinez A et al. Widespread known and novel phosphonate utilization pathways in marine bacteria revealed by functional screening and metagenomic analyses. Environ Microbiol 12:222-38 (2010) doi:10.1111/j.1462-2920.2009.02062.x
- McSorley FR et al. PhnY and PhnZ comprise a new oxidative pathway for enzymatic cleavage of a carbon-phosphorus bond. J Am Chem Soc 134:8364-7 (2012) doi:10.1021/ja302072f
